Signaling Pathways and Targets of Natural Compounds from Traditional Chinese Medicine in Treating Ischemic Stroke
The Signaling Pathways and Targets of Natural Compounds from Traditional Chinese Medicine in Treating Ischemic Stroke. Xing-Hua Li, et al. Molecules. 2022 May;27(10):3099. PMC9148018, F3

MAPK signaling pathway and the chemical structure of natural compounds.
